Curated chemical-gene interactions, Comparative Toxicogenomics Database
Organism: Oryctolagus cuniculus

Interactions in context:
- ALOX15 protein results in increased degradation of the compound (PMID 9448720)
- the compound inhibits the reaction [ALOX15 protein results in increased abundance of cholesteryl ester hydroperoxide] (PMID 9448720)
- the compound inhibits the reaction [ALOX15 protein results in increased degradation of alpha-Tocopherol] (PMID 9448720)

Effects on cell and tissue processes:
- the compound inhibits the reaction [ALOX15 protein results in increased lipoprotein lipid oxidation] (PMID 9448720)

Compound: quercetin 4'-O-glucopyranoside (MeSH C110310)
